soybean oil, phospholipid emulsion
Rattus norvegicus, Comparative Toxicogenomics Database, MeSH C545823

Interactions in context:
- 2-(4-morpholinyl)-8-phenyl-4H-1-benzopyran-4-one inhibits the reaction [soybean oil, phospholipid emulsion inhibits the reaction [Amlodipine results in increased cleavage of CASP3 protein]] (PMID 33030052)
- Glyburide inhibits the reaction [soybean oil, phospholipid emulsion inhibits the reaction [Amlodipine results in increased cleavage of CASP3 protein]] (PMID 33030052)
- soybean oil, phospholipid emulsion inhibits the reaction [Amlodipine results in increased cleavage of CASP3 protein] (PMID 33030052)
- 2-(4-morpholinyl)-8-phenyl-4H-1-benzopyran-4-one inhibits the reaction [soybean oil, phospholipid emulsion inhibits the reaction [Amlodipine results in increased cleavage of CASP8 protein]] (PMID 33030052)
- soybean oil, phospholipid emulsion inhibits the reaction [Amlodipine results in increased cleavage of CASP8 protein] (PMID 33030052)
- Glyburide inhibits the reaction [soybean oil, phospholipid emulsion inhibits the reaction [Amlodipine results in increased cleavage of CASP9 protein]] (PMID 33030052)

Effects on cell and tissue processes:
- 2-(4-morpholinyl)-8-phenyl-4H-1-benzopyran-4-one inhibits the reaction [soybean oil, phospholipid emulsion inhibits the reaction [Amlodipine results in increased apoptotic process]], in Heart, Myoblasts, Cell Line (PMID 33030052)
- Glyburide inhibits the reaction [soybean oil, phospholipid emulsion inhibits the reaction [Amlodipine results in increased apoptotic process]], in Heart, Myoblasts, Cell Line (PMID 33030052)
- [soybean oil, phospholipid emulsion co-treated with caffeic acid phenethyl ester] inhibits the reaction [Dichlorvos results in increased apoptotic process], in Liver (PMID 27365043)
- soybean oil, phospholipid emulsion inhibits the reaction [Amlodipine results in increased apoptotic process], in Heart, Myoblasts, Cell Line (PMID 33030052)
- 2-(4-morpholinyl)-8-phenyl-4H-1-benzopyran-4-one inhibits the reaction [soybean oil, phospholipid emulsion inhibits the reaction [Amlodipine results in decreased cell population proliferation]], in Heart, Myoblasts, Cell Line (PMID 33030052)
- Glyburide inhibits the reaction [soybean oil, phospholipid emulsion inhibits the reaction [Amlodipine results in decreased cell population proliferation]], in Heart, Myoblasts, Cell Line (PMID 33030052)
- soybean oil, phospholipid emulsion inhibits the reaction [Amlodipine results in decreased cell population proliferation], in Heart, Myoblasts, Cell Line (PMID 33030052)
- 2-(4-morpholinyl)-8-phenyl-4H-1-benzopyran-4-one inhibits the reaction [soybean oil, phospholipid emulsion inhibits the reaction [Amlodipine results in decreased cellular metabolic process]], in Heart, Myoblasts, Cell Line (PMID 33030052)
- Glyburide inhibits the reaction [soybean oil, phospholipid emulsion inhibits the reaction [Amlodipine results in decreased cellular metabolic process]], in Heart, Myoblasts, Cell Line (PMID 33030052)
- soybean oil, phospholipid emulsion inhibits the reaction [Amlodipine results in decreased cellular metabolic process], in Heart, Myoblasts, Cell Line (PMID 33030052)
- [soybean oil, phospholipid emulsion co-treated with Heparin] results in decreased glycolytic process (PMID 9124337)
- soybean oil, phospholipid emulsion inhibits the reaction [Verapamil affects regulation of blood pressure], in Femoral Vein (PMID 28741374)
- soybean oil, phospholipid emulsion affects the reaction [Diltiazem inhibits the reaction [Potassium Chloride results in increased vasoconstriction]], in Aorta (PMID 28741374)
- soybean oil, phospholipid emulsion inhibits the reaction [Bepridil inhibits the reaction [Phenylephrine results in increased vasoconstriction]], in Aorta (PMID 28741374)
- soybean oil, phospholipid emulsion inhibits the reaction [Nifedipine inhibits the reaction [Phenylephrine results in increased vasoconstriction]], in Aorta (PMID 28741374)
- soybean oil, phospholipid emulsion inhibits the reaction [Verapamil inhibits the reaction [Phenylephrine results in increased vasoconstriction]], in Aorta (PMID 28741374)
- soybean oil, phospholipid emulsion inhibits the reaction [Verapamil inhibits the reaction [Potassium Chloride results in increased vasoconstriction]], in Aorta (PMID 28741374)
